Pyriprole
KEGG compound C18580

Properties:
* Formula: C18H10Cl2F5N5S
* Exact mass: 492.9954
* Mol weight: 494.27

Cross-references:
* CAS: 394730-71-3
* PubChem: 124489254
* ChEBI: 81845
